CDC25C (Homo sapiens): relations recorded in Comparative Toxicogenomics Database
Pathway Commons computed the links between genes from records about chemicals. Many just mean that two genes share a chemical or a treatment in the cited papers.

CDC25C changes the state of CDK1 [PMID 1828290, 19074854].
CDC25C controls consumption of sodium arsenate [PMID 20025242].
CDC25C controls expression of CDKN1A [PMID 19074854]; TP53 [PMID 19074854].
CDC25C has its expression controlled by BBC3 [PMID 35022897]; CAT [PMID 20673999]; CHEK1 [PMID 24650757]; CYP3A4 [PMID 33884520]; ESR2 [PMID 20623183]; IDH3A [PMID 26961604]; MAPK1 [PMID 22230261]; MAPK14 [PMID 22230261]; MAPK8 [PMID 16179969]; MLH1 [PMID 23296099]; NOG [PMID 27188386]; NQO1 [PMID 21156818]; TP53 [PMID 15574328, 19363521, 24096481, 29074359, 36634904].
CDC25C has its state changed by AKT1 [PMID 15930307]; CHEK1 [PMID 7982962, 9278511, 9278512, 9543386, 9836640, 9889122 and 74 more]; CHEK2 [PMID 7982962, 9278511, 9278512, 9543386, 9836640, 9889122 and 74 more]; HIF1A [PMID 34648812]; NFE2L2 [PMID 22546375]; PGR [PMID 22266097]; TP53 [PMID 29074359].
CDC25C is affected by (-)-citrinin [PMID 30428381]; (-)-epigallocatechin 3-gallate [PMID 22079256]; (1S)-bornane-2,3-dione [PMID 26658076]; (20R)-protopanaxadiol [PMID 31805304]; (S)-naringenin [PMID 36235125]; 17beta-estradiol [PMID 19167446, 25210133, 31614463]; 2,2',4,4'-Tetrabromodiphenyl ether [PMID 31173147]; 2,3,7,8-tetrachlorodibenzodioxine [PMID 21570461, 22266097, 22298810]; 2-(2-amino-3-methoxyphenyl)chromen-4-one [PMID 22230261]; 2-methoxy-17beta-estradiol [PMID 23967052]; 2-palmitoylglycerol [PMID 37199045]; 3,3'-diindolylmethane [PMID 22290291]; 4-phenylbutyric acid [PMID 36058351]; 5,7-dihydroxy-4'-methoxyflavone [PMID 36740148]; 5-aza-2'-deoxycytidine [PMID 19363521]; Anthocyanins [PMID 27444805]; Arsenic [PMID 25304211]; Arsenic Trioxide [PMID 10850458, 19781537]; Bisphenol A glycidylmethacrylate [PMID 20673999]; CGP 52608 [PMID 28238834]; Copper [PMID 30911355]; Dasatinib [PMID 20579391]; Delta(9)-tetrahydrocannabinol [PMID 16818634]; Diallyl sulfide [PMID 24650757]; EUK-134 [PMID 16707465].
CDC25C is affected by Enterolactone [PMID 19167446]; FR900359 [PMID 37730182]; GW 3965 [PMID 31437187]; GW 4064 [PMID 31437187]; Gamabufogenin [PMID 31610157]; Goe 6976 [PMID 29074359]; LY294002 [PMID 32877639]; MeIQx [PMID 20816883]; N-Nitrosopyrrolidine [PMID 32234424]; NORCANTHARIDIN [PMID 21266192, 34272796]; PP2 [PMID 25051199]; Panduratin A [PMID 16497706]; PhIP [PMID 16120219]; Pirarubicin [PMID 22580740]; Resveratrol [PMID 15975956, 19167446]; SB 203580 [PMID 22230261]; Silver [PMID 22546375]; TDZD-8 [PMID 17440966]; Xanthatin [PMID 29074359]; acrylamide [PMID 32763439]; all-trans-retinoic acid [PMID 33167477]; alpha-naphthoflavone [PMID 22266097, 25051199]; anthra[1,9-cd]pyrazol-6(2H)-one [PMID 16179969]; apigenin [PMID 26961604]; arecoline [PMID 22108589].
CDC25C is affected by azathioprine [PMID 22623647]; bafilomycin A1 [PMID 29074359]; benzo[a]pyrene [PMID 16120219, 20504355, 22316170, 27901495]; benzo[a]pyrene diol epoxide I [PMID 20018196, 20382639]; bis(2-chloroethyl) sulfide [PMID 25102026]; bisphenol A [PMID 24586524, 25181051, 29275510, 36235125]; caffeine [PMID 11835680, 15975956]; calcitriol [PMID 21592394]; cannabidiol [PMID 36519830]; carbamazepine [PMID 25979313]; casticin [PMID 29098808]; chelator [PMID 30911355]; cisplatin [PMID 20623183]; cobalt dichloride [PMID 19376846]; copper(II) sulfate [PMID 19549813]; coumestrol [PMID 19167446]; cryptolepine [PMID 16120219]; cucurbitacin I [PMID 24858077]; curcumin [PMID 19401701]; cyclosporin A [PMID 21632981, 25562108]; diallyl trisulfide [PMID 16707465, 20143254, 23754639]; dicrotophos [PMID 28302478]; dioxygen [PMID 34648812]; divanadium pentaoxide [PMID 33913241]; dorsomorphin [PMID 27188386].
CDC25C is affected by doxorubicin [PMID 17320279, 30031762, 36634904]; ellipticine [PMID 16027529]; enzalutamide [PMID 32184358]; equol [PMID 16865672]; etoposide [PMID 16120219]; fisetin [PMID 28181380]; gemcitabine [PMID 20103597]; genistein [PMID 16865672]; geraniol [PMID 27683099]; harmine [PMID 25751815]; hellebrigenin [PMID 24954031]; hydrogen peroxide [PMID 12419474, 20044591]; isosilybin A [PMID 18435416]; leflunomide [PMID 28988120]; leptomycin B [PMID 20803015]; leupeptin [PMID 29074359]; levonorgestrel [PMID 19074003]; lithium chloride [PMID 17440966, 22493441]; lucanthone [PMID 21148553]; mancozeb [PMID 21375462]; manumycin A [PMID 25051199]; methotrexate [PMID 21678067]; methyl methanesulfonate [PMID 23649840]; mifepristone [PMID 22266097]; morin [PMID 28689916].
CDC25C is affected by motexafin gadolinium [PMID 16357179]; ochratoxin A [PMID 20060447, 22230261, 30428381, 36058351]; paclitaxel [PMID 18058816, 18516295, 19781537, 34272796, 34648812]; palbociclib [PMID 22869556]; paracetamol [PMID 29067470]; perfluorononanoic acid [PMID 32588087]; perfluorooctanoic acid [PMID 36326898]; phenethyl isothiocyanate [PMID 26678675]; phorbol 13-acetate 12-myristate [PMID 21375462]; potassium chromate [PMID 22079256]; propanal [PMID 26079696]; quercetin [PMID 16280456, 21632981, 23727915, 30152185]; quercetin 3,4'-dimethyl ether [PMID 21229608]; rigosertib [PMID 19029951, 20103597, 24471873, 25316768, 25472472]; silibinin [PMID 18435416]; silicon molecular entity [PMID 23620807]; silver(1+) nitrate [PMID 22831968]; sodium arsenite [PMID 16614167, 29301061]; sterigmatocystin [PMID 23296099]; sunitinib [PMID 31533062]; tanespimycin [PMID 21156818, 22810956]; temozolomide [PMID 15930307]; tert-butyl hydroperoxide [PMID 12419474]; testosterone [PMID 21592394]; testosterone undecanoate [PMID 19074003].
CDC25C is affected by tributylstannane [PMID 26961604]; trichostatin A [PMID 24935251, 26272509, 27188386]; troglitazone [PMID 19140230]; urethane [PMID 28818685]; valproic acid [PMID 23179753, 25979313, 28001369]; vanadium dioxide [PMID 33913241]; vemurafenib [PMID 27169980]; vorinostat [PMID 27188386]; zinc acetate [PMID 16357179]; zoledronic acid [PMID 20977926].
CDC25C is in a complex with RORA; YWHAQ.